Text mining of the figure suggests these Homo sapiens genes: GPR50, ADAM17, MAML1, SP1, NDUFA13
Text mining of the figure suggests these Mus musculus genes: Gpr50, Adam17, Maml1, Sp1

Caption: Figure.
Paper: GPR50 Promotes Hepatocellular Carcinoma Progression via the Notch Signaling Pathway through Direct Interaction with ADAM17. Subbroto Kumar Saha, et al. Mol Ther Oncolytics. 2020 Jun 26;17:332-349. PMC7210388, GA1
Pathway figure: GPR50 Promotes Hepatocellular Carcinoma Progression via the Notch Signaling Pathway through Direct Interaction with ADAM17
